MSL1 (SGD:S000001448)
GO-CAM causal activity model. Organism: Saccharomyces cerevisiae S288C.

Annotated activities:
- MSL1 has U2 snRNA binding; input LSR1 [physical interaction: PMID 8649387]
- MSL1 acts in mRNA splicing, via spliceosome [mutant phenotype: PMID 9799242]
Other statements:
- MSL1 (part of U2-type prespliceosome) [direct assay: PMID 16618970]